Candidate Homo sapiens genes, from OCR of the figure and alias matching: CCL2, TNF, PNPLA3

Paper: PMC4097318
Pathway figure: Mechanisms of Liver Injury in Non-Alcoholic Steatohepatitis
